VAT1 (vesicle amine transport protein 1 homolog (T. californica))
Signalling relations curated in SPIKE. Organism: Homo sapiens.

- Interacts with: H2AX (IP) [PMID 20000738]